RRN9 (SGD:S000004883)
GO-CAM causal activity model. Organism: Saccharomyces cerevisiae S288C.

Annotated activities:
- RRN9 has RNA polymerase I general transcription initiation factor activity [direct assay: PMID 8846924]
- RRN9 has TBP-class protein binding; input SPT15 [physical interaction: PMID 9632758]
- RRN9 has TBP-class protein binding [mutant phenotype: PMID 9632758]
- RRN9 acts in nucleolar large rRNA transcription by RNA polymerase I [mutant phenotype: PMID 8846924]
Other statements:
- RRN9 (located in nucleolus) [direct assay: PMID 22362748]
- RRN9 (part of RNA polymerase I upstream activating factor complex) [direct assay: PMID 8846924]